Steroid metabolism in Macaca fascicularis (Crab-eating macaque) (Cynomolgus monkey)

Class: Steroid metabolism

Member: Aldo-keto reductase family 1 member C1, gene AKR1C1, UniProt Q95JH7, EC 1.1.1.-, 1.1.1.112, 1.1.1.209, 1.1.1.210, 1.1.1.357, 1.1.1.51, 1.1.1.53, 1.1.1.62, 1.3.1.20, 1.1.1.149, 1.1.1.270
  a 3-oxosteroid + NADPH + H(+) => a 3alpha-hydroxysteroid + NADP(+) [RHEA:34783]
  a 3-oxosteroid + NADPH + H(+) => a 3beta-hydroxysteroid + NADP(+) [RHEA:34787]
  a 17-oxo steroid + NADPH + H(+) => a 17beta-hydroxy steroid + NADP(+) [RHEA:69284]
  progesterone + NADPH + H(+) => (20S)-hydroxypregn-4-en-3-one + NADP(+) [RHEA:42112]
  17alpha-hydroxyprogesterone + NADPH + H(+) => (17R,20S)-17,20-dihydroxypregn-4-en-3-one + NADP(+) [RHEA:15857]
  3beta-hydroxy-5beta-pregnane-20-one + NADPH + H(+) => 3beta,20alpha-dihydroxy-5beta-pregnane + NADP(+) [RHEA:65496]
  5alpha-pregnane-3,20-dione + NADPH + H(+) => 3alpha-hydroxy-5alpha-pregnan-20-one + NADP(+) [RHEA:84155]
  3alpha-hydroxy-5alpha-pregnan-20-one + NADPH + H(+) => 3alpha,20alpha-dihydroxy-5alpha-pregnane + NADP(+) [RHEA:84159]
  5alpha-pregnane-3,20-dione + NADPH + H(+) => 20alpha-hydroxy-5alpha-pregnane-3-one + NADP(+) [RHEA:84163]
  20alpha-hydroxy-5alpha-pregnane-3-one + NADPH + H(+) => 3alpha,20alpha-dihydroxy-5alpha-pregnane + NADP(+) [RHEA:84187]
  5beta-pregnan-3,20-dione + NADPH + H(+) => 3alpha-hydroxy-5beta-pregnan-20-one + NADP(+) [RHEA:69016]
  3alpha-hydroxy-5beta-pregnan-20-one + NADPH + H(+) => 3alpha,20alpha-dihydroxy-5beta-pregnane + NADP(+) [RHEA:84175]
  5beta-pregnan-3,20-dione + NADPH + H(+) => 20alpha-hydroxy-5beta-pregnan-3-one + NADP(+) [RHEA:42168]
  20alpha-hydroxy-5beta-pregnan-3-one + NADPH + H(+) => 3alpha,20alpha-dihydroxy-5beta-pregnane + NADP(+) [RHEA:84183]
  5beta-pregnan-3,20-dione + NADPH + H(+) => 3beta-hydroxy-5beta-pregnane-20-one + NADP(+) [RHEA:22944]
  5alpha-dihydrodeoxycorticosterone + NADPH + H(+) => 3alpha,21-dihydroxy-5alpha-pregnane-20-one + NADP(+) [RHEA:84143]
  17beta-hydroxy-5alpha-androstan-3-one + NADPH + H(+) => 5alpha-androstane-3alpha,17beta-diol + NADP(+) [RHEA:42116]
  17beta-hydroxy-5alpha-androstan-3-one + NADPH + H(+) => 5alpha-androstane-3beta,17beta-diol + NADP(+) [RHEA:16297]
  5alpha-androstan-3,17-dione + NADPH + H(+) => 17beta-hydroxy-5alpha-androstan-3-one + NADP(+) [RHEA:42120]
  androst-4-ene-3,17-dione + NADPH + H(+) => testosterone + NADP(+) [RHEA:14981]
  androsterone + NADPH + H(+) => 5alpha-androstane-3alpha,17beta-diol + NADP(+) [RHEA:42156]
  estrone + NADPH + H(+) => 17beta-estradiol + NADP(+) [RHEA:24616]
  5alpha-androstan-3,17-dione + NADPH + H(+) => androsterone + NADP(+) [RHEA:20377]
  5alpha-dihydrotestosterone sulfate + NADPH + H(+) => (3beta,5alpha,17beta)-3-hydroxyandrostan-17-yl sulfate + NADP(+) [RHEA:53120]
  5alpha-dihydrotestosterone 17-O-(beta-D-glucuronate) + NADPH + H(+) => 3beta-hydroxy-5alpha-androstane 17-O-(beta-D-glucuronate) + NADP(+) [RHEA:85523]
  (1R,2R)-1,2-dihydrobenzene-1,2-diol + NADP(+) = catechol + NADPH + H(+) [RHEA:16729]
  (S)-indan-1-ol + NADP(+) = indan-1-one + NADPH + H(+) [RHEA:16321]
  5alpha-androstane-3alpha,17beta-diol + NAD(+) = androsterone + NADH + H(+) [RHEA:42124]
  5alpha-androstane-3alpha,17beta-diol + NAD(+) = 17beta-hydroxy-5alpha-androstan-3-one + NADH + H(+) [RHEA:42004]
  17beta-estradiol + NAD(+) = estrone + NADH + H(+) [RHEA:24612]
  (17R,20S)-17,20-dihydroxypregn-4-en-3-one + NAD(+) = 17alpha-hydroxyprogesterone + NADH + H(+) [RHEA:15853]
  (20S)-hydroxypregn-4-en-3-one + NAD(+) = progesterone + NADH + H(+) [RHEA:42108]
  (S)-indan-1-ol + NAD(+) = indan-1-one + NADH + H(+) [RHEA:16317]
  Regulation: Potently inhibited by benzbromarone and 3',3'',5',5''-tetrabromophenolphthalein (TBPP).
  Location: Cytoplasm, cytosol
  Evidence for the pathway: by similarity
Member: Aldo-keto reductase family 1 member C4, gene AKR1C4, UniProt Q95JH5, EC 1.1.1.-, 1.1.1.209, 1.1.1.210, 1.1.1.51, 1.1.1.53, 1.1.1.62, 1.1.1.357, 1.1.1.225
  a 3-oxosteroid + NADPH + H(+) => a 3alpha-hydroxysteroid + NADP(+) [RHEA:34783]
  5alpha-pregnane-3,20-dione + NADPH + H(+) => 3alpha-hydroxy-5alpha-pregnan-20-one + NADP(+) [RHEA:84155]
  3alpha-hydroxy-5alpha-pregnan-20-one + NADPH + H(+) => 3alpha,20alpha-dihydroxy-5alpha-pregnane + NADP(+) [RHEA:84159]
  5alpha-pregnane-3,20-dione + NADPH + H(+) => 20alpha-hydroxy-5alpha-pregnane-3-one + NADP(+) [RHEA:84163]
  20alpha-hydroxy-5alpha-pregnane-3-one + NADPH + H(+) => 3alpha,20alpha-dihydroxy-5alpha-pregnane + NADP(+) [RHEA:84187]
  5beta-pregnan-3,20-dione + NADPH + H(+) => 3alpha-hydroxy-5beta-pregnan-20-one + NADP(+) [RHEA:69016]
  3alpha-hydroxy-5beta-pregnan-20-one + NADPH + H(+) => 3alpha,20alpha-dihydroxy-5beta-pregnane + NADP(+) [RHEA:84175]
  5beta-pregnan-3,20-dione + NADPH + H(+) => 20alpha-hydroxy-5beta-pregnan-3-one + NADP(+) [RHEA:42168]
  20alpha-hydroxy-5beta-pregnan-3-one + NADPH + H(+) => 3alpha,20alpha-dihydroxy-5beta-pregnane + NADP(+) [RHEA:84183]
  5alpha-dihydrodeoxycorticosterone + NADPH + H(+) => 3alpha,21-dihydroxy-5alpha-pregnane-20-one + NADP(+) [RHEA:84143]
  17beta-hydroxy-5alpha-androstan-3-one + NADPH + H(+) => 5alpha-androstane-3alpha,17beta-diol + NADP(+) [RHEA:42116]
  17beta-hydroxy-5alpha-androstan-3-one + NADPH + H(+) => 5alpha-androstane-3beta,17beta-diol + NADP(+) [RHEA:16297]
  5alpha-dihydrotestosterone sulfate + NADPH + H(+) => (3alpha,5alpha,17beta)-3-hydroxy-androstan-17-yl sulfate + NADP(+) [RHEA:53136]
  5alpha-dihydrotestosterone sulfate + NADPH + H(+) => (3beta,5alpha,17beta)-3-hydroxyandrostan-17-yl sulfate + NADP(+) [RHEA:53120]
  5alpha-dihydrotestosterone 17-O-(beta-D-glucuronate) + NADPH + H(+) => 3alpha-hydroxy-5alpha-androstane 17-O-(beta-D-glucuronate) + NADP(+) [RHEA:53112]
  5alpha-androstan-3,17-dione + NADPH + H(+) => androsterone + NADP(+) [RHEA:20377]
  androst-4-ene-3,17-dione + NADPH + H(+) => testosterone + NADP(+) [RHEA:14981]
  5alpha-androstan-3,11,17-trione + NADPH + H(+) => 3alpha-hydroxy-5alpha-androstan-11,17-dione + NADP(+) [RHEA:85551]
  5alpha-androstan-3,11,17-trione + NADPH + H(+) => 3beta-hydroxy-5alpha-androstan-11,17-dione + NADP(+) [RHEA:85555]
  17beta-hydroxy-5alpha-androstan-3,11-dione + NADPH + H(+) => 3alpha,17beta-dihydroxy-5alpha-androstan-11-one + NADP(+) [RHEA:85559]
  17beta-hydroxy-5alpha-androstan-3,11-dione + NADPH + H(+) => 3beta,17beta-dihydroxy-5alpha-androstan-11-one + NADP(+) [RHEA:85563]
  estrone + NADPH + H(+) => 17beta-estradiol + NADP(+) [RHEA:24616]
  progesterone + NADPH + H(+) => (20S)-hydroxypregn-4-en-3-one + NADP(+) [RHEA:42112]
  5alpha-androstane-3alpha,17beta-diol + NAD(+) = androsterone + NADH + H(+) [RHEA:42124]
  chlordecone alcohol + NADP(+) = chlordecone + NADPH + H(+) [RHEA:14401]
  testosterone + NAD(+) = androst-4-ene-3,17-dione + NADH + H(+) [RHEA:14929]
  5alpha-androstane-3alpha,17beta-diol + NAD(+) = 17beta-hydroxy-5alpha-androstan-3-one + NADH + H(+) [RHEA:42004]
  17beta-estradiol + NAD(+) = estrone + NADH + H(+) [RHEA:24612]
  (20S)-hydroxypregn-4-en-3-one + NAD(+) = progesterone + NADH + H(+) [RHEA:42108]
  Location: Cytoplasm, cytosol
  Function: Cytosolic aldo-keto reductase that catalyzes NADPH-dependent reduction of ketosteroids to hydroxysteroids. Displays broad substrate specificity with distinct positional and stereochemistry, primarily generating 3alpha/beta-, 17beta- and 20alpha-hydroxysteroids (By similarity). Required for male sex determination as a component of the 'backdoor' androgen biosynthesis pathway that generates 5alpha-dihydrotestosterone (5alpha-DHT) via pregnanes. Acts together with AKR1C2 to convert 5alpha-dihydroprogesterone (5alpha-DHP) to 3alpha-hydroxy-5alpha-pregnan-20-one (3alpha,5alpha-THP/allopregnanolone), leading to 5alpha-DHT secretion necessary for embryonic gonad differentiation into testis (By similarity). May regulate the concentrations of circulating neurosteroids. Reduces 5alpha-dihydroprogesterone (5-alpha-DHP) and 5alpha-dihydrodeoxycorticosterone (5-alpha-DHDOC) precursors to 3alpha-hydroxy-5alpha-pregnan-20-one (3alpha,5alpha-THP/allopregnanolone) and 3alpha,21-dihydroxy-5alpha-pregnane-20-one (3alpha,5alpha-THDOC) neuroactive steroids known to alter neural excitability via allosteric activation of gamma-aminobutyric acid type A receptors (GABAAR) (By similarity). Regulates ligand availability for steroid hormone receptors. Catalyzes the inactivation of 5alpha-DHT and progesterone converting them into 3alpha/beta-androstanediols and (20S)-hydroxypregn-4-en-3-one, respectively. Catalyzes the reduction of estrone into 17beta-estradiol but with low efficiency (By similarity). May contribute to the metabolism of adrenal-derived androgens via reduction of 11-keto-5alpha-androstane-3,17-dione (11K-Adione) into 11-ketoandrosterone (11KAST) and of 11-ketodihydrotestosterone (11KDHT) into 11-keto-5alpha-androstane-3alpha/beta,17beta-diol (11K-A3diol) (By similarity). In androgen catabolism, may predominantly act as a phase I enzyme by introducing a hydroxyl group prior to conjugation. It can nevertheless participate in the alternative phase II pathway by directly reducing sulfate- or glucuronide-conjugated androgens (By similarity). Catalyzes the biotransformation of the pesticide chlordecone (kepone) to its corresponding alcohol, leading to increased biliary excretion of the pesticide and concomitant reduction of its neurotoxicity since bile is the major excretory route (By similarity). In vitro can efficiently catalyze bidirectional conversion between ketosteroids and hydroxysteroids using NADPH/NADP(+) or NADH/NAD(+) as cofactors. In vivo however, the reductase activity prevails since the major reducing cofactor NADPH inhibits NAD(+)-dependent oxidase activity (By similarity).
  Evidence for the pathway: by similarity
